Organism: Oryza sativa subsp. indica (Rice)

Member: Glucosidase 2 subunit beta, gene OsI_01383, UniProt A2WNF5
  Location: Endoplasmic reticulum
  Function: Regulatory subunit of glucosidase II. May be required for defense response elicited by pathogen-associated molecular patterns (PAMPs) (By similarity).

Pathway: N-glycan metabolism (glycan metabolism) in Oryza sativa subsp. indica (Rice).
